Oxidation by cytochrome P450
Organism: Homo sapiens. WikiPathways WP43.
Classified as: hepatocyte; xenobiotics biodegradation pathway; phase I biotransformation pathway via cytochrome P450

Oxidation of a substrate by Cytochrome P450. Adapted from Niesink et al., Chapter 3, p. 47-48.

Proteins on this pathway have targeted assays available via the CPTAC Assay Portal

Steps of the pathway (the order is not curated; it follows the arrows of the diagram):
1. (CYB5B, Fe³⁺, CYB5A) + NADH -> CYB5B:Fe²⁺:CYB5A complex + NAD+ (with (CYB5R1, CYB5R4, CYB5R2, CYB5R3))
2. CYP (CYP2C9):Fe³⁺:Substrate complex + NADPH -> CYP (CYP2C9):Fe²⁺:Substrate complex + NADP⁺ (with POR)
3. CYP (CYP2C9):Fe²⁺:Substrate complex -> CYP (CYP2C9):O₂:Substrate:Fe²⁺ complex (also taking part, side not shown in the drawing: O₂)
4. CYP (CYP2C9):O₂:Substrate:Fe²⁺ complex -> activated O₂:CYP (CYP2C9):Substrate:Fe²⁺ complex + CYB5A (with CYB5B:Fe²⁺:CYB5A complex)
5. activated O₂:CYP (CYP2C9):Substrate:Fe²⁺ complex -> Fe³⁺:CYP (CYP2C9) complex + H₂O + Substrate-OH
6. Fe³⁺:CYP (CYP2C9) complex -> CYP (CYP2C9):Fe³⁺:Substrate complex (also taking part, side not shown in the drawing: Substrate)

Also drawn, without a connecting line: Cytochrome P450 genes (CYP26A1, CYP4F11, CYP2C8, CYP2B6, CYP4F22, CYP4Z1, CYP4F8, CYP1B1, CYP2C18, CYP4A22, CYP11B1, CYP27B1, CYP2A6, CYP4F3, CYP26C1, CYP51A1, CYP4A11, CYP2A7, CYP7B1, CYP19A1, CYP21A2, CYP3A43, CYP26B1, CYP7A1, CYP3A4, CYP2W1, CYP8B1, CYP2S1, CYP39A1, CYP2R1, CYP46A1, CYP4B1, CYP1A2, CYP4V2, CYP2U1, CYP2J2, CYP2G1P, CYP4X1, CYP2E1, CYP11A1, CYP20A1, CYP17A1, CYP4F2, CYP3A5, CYP27A1, CYP2A13, CYP2F1, CYP2C19, CYP27C1, CYP11B2, CYP24A1, CYP2C9, CYP4F12, CYP1A1, CYP2D6, CYP3A7)

Gene products (63): CYP26A1, CYP4F11, CYB5B, CYP2C9, CYP2C8, CYP2B6, CYB5R1, CYP4F22, CYB5A, CYP4Z1, CYP4F8, CYP1B1, CYP2C18, CYB5R4, CYP4A22, CYB5R2, CYP11B1, CYP27B1, CYP2A6, CYP4F3, CYP26C1, CYP51A1, CYP4A11, CYP2A7, CYP7B1, CYP19A1, CYP21A2, CYP3A43, CYP26B1, CYP7A1, CYP3A4, CYP2W1, CYP8B1, CYP2S1, CYP39A1, CYP2R1, CYP46A1, CYP4B1, CYP1A2, CYP4V2, CYP2U1, CYP2J2, CYP2G1P, CYP4X1, CYP2E1, CYP11A1, CYP20A1, POR, CYP17A1, CYP4F2, CYP3A5, CYP27A1, CYP2A13, CYP2F1, CYP2C19, CYP27C1, CYB5R3, CYP11B2, CYP24A1, CYP4F12, CYP1A1, CYP2D6, CYP3A7

Small molecules: NADPH, O₂, Fe³⁺, H₂O, activated O₂, Substrate, Substrate-OH, NADP⁺, Fe²⁺, NADH, NAD+

References:
- Niesink, R.J.M et al. (1996) Toxicology; Principles and Applications . ISBN 9780849392320